Organism: Homo sapiens
Source: DisGeNet, disease

Members (5):
- AANAT, BHLHE40, CRY1, NFIL3, RORC

Category: Advanced Sleep Phase Syndrome